Transferred to 1.3.3.10
EC 1.4.3.17
Class: Oxidoreductases > Acting on the CH-NH2 group of donors > With oxygen as acceptor

Comment:
Transferred entry: tryptophan alpha,beta-oxidase. Now EC 1.3.3.10, tryptophan alpha,beta-oxidase. Enzyme was incorrectly classified as acting on a CH-NH bond rather than a CH-CH bond

History:
EC 1.4.3.17 created 2000, deleted 2003
